# Ganglioside GD1b(d18:0)

SwissLipids class SLM:000758432.
Synonyms: beta-D-galactosyl-(1->3)-N-acetyl-beta-D-galactosaminyl-(1->4)-[N-acetyl-alpha-neuraminosyl-(2->8)-N-acetyl-alpha-neuraminosyl-(2->3)]-beta-D-galactosyl-(1->4)-beta-D-glucosyl-(1<->1')-ceramide(d18:0)(2-)
Parent class: Ganglioside GD1b
Formula: C67H113N4O39R
SMILES: [C@@]1(O[C@]([C@@H]([C@H](C1)O)NC(C)=O)([C@@H]([C@@H](CO)O)O)[H])(C([O-])=O)O[C@@H]([C@H]([C@@]2(O[C@](O[C@H]3[C@H]([C@H](O[C@H]([C@@H]3O)O[C@@H]4[C@H](O[C@@H](OC[C@@H]([C@@H](CCCCCCCCCCCCCCC)O)NC(=O)*)[C@@H]([C@H]4O)O)CO)CO)O[C@H]5[C@@H]([C@H]([C@@H](O)[C@H](O5)CO)O[C@@H]6O[C@@H]([C@@H]([C@@H]([C@H]6O)O)O)CO)NC(C)=O)(C[C@H](O)[C@H]2NC(=O)C)C([O-])=O)[H])O)CO
ChEBI: CHEBI:141651
Lipid structures in the class: 85